RHEA:32635: linalool 8-monooxygenase

Enzyme classification: EC 1.14.14.84, linalool 8-monooxygenase
Equation: linalool + 2 reduced [NADPH--hemoprotein reductase] + 2 O2 = (6E)-8-oxolinalool + 2 oxidized [NADPH--hemoprotein reductase] + 3 H2O + 2 H(+)
Left side:
- linalool: CHEBI:17580; formula C10H18O, charge 0; SMILES C=CC(C)(O)CCC=C(C)C
- 2 x reduced [NADPH--hemoprotein reductase]: GENERIC:11964; reactive part FMNH2 (CHEBI:57618)
- 2 x O2 [dioxygen]: CHEBI:15379; formula O2, charge 0; SMILES O=O
Right side:
- (6E)-8-oxolinalool: CHEBI:64259; formula C10H16O2, charge 0; SMILES C=CC(C)(O)CC/C=C(\C)C=O
- 2 x oxidized [NADPH--hemoprotein reductase]: GENERIC:11965; reactive part FMN (CHEBI:58210)
- 2 x H(+) [hydron]: CHEBI:15378; formula H, charge 1; SMILES [H+]
- 3 x H2O [water]: CHEBI:15377; formula H2O, charge 0; SMILES O
Reaction SMILES (left to right): C=CC(C)(O)CCC=C(C)C.CC1=C(C)C=C2C(=C1)NC1=C(NC(=O)NC1=O)N2C[C@H](O)[C@H](O)[C@H](O)COP(=O)([O-])[O-].CC1=C(C)C=C2C(=C1)NC1=C(NC(=O)NC1=O)N2C[C@H](O)[C@H](O)[C@H](O)COP(=O)([O-])[O-].O=O.O=O>>C=CC(C)(O)CC/C=C(\C)C=O.CC1=C(C)C=C2C(=C1)/N=C1/C(=O)[N-]C(=O)N=C1N2C[C@H](O)[C@H](O)[C@H](O)COP(=O)([O-])[O-].CC1=C(C)C=C2C(=C1)/N=C1/C(=O)[N-]C(=O)N=C1N2C[C@H](O)[C@H](O)[C@H](O)COP(=O)([O-])[O-].[H]O[H].[H]O[H].[H]O[H].[H+].[H+]
Status: approved, chemically balanced.
Gene Ontology function: GO:0050056 linalool 8-monooxygenase activity
Cross-references: MetaCyc RXN-12967; KEGG R09925
Comment: Multi-step reaction: RHEA:32503 and RHEA:32639.

Enzymes curated in Swiss-Prot (1 proteins, 1 organisms):
- Pseudomonas putida (Arthrobacter siderocapsulatus): linC, Linalool 8-monooxygenase (Q59723; experimental; PMID:2295633)

Literature: PMID:8376348, PMID:2295633
